One subsystem of Feist2014 - Geobacter metallireducens GS-15 metabolism (BioModels MODEL2204190002), a genome-scale metabolic model of Geobacter metallireducens: 14 reactions and 17 genes.

1. adenosine 5'-phosphosulfate reductase;
   Adenosine 5'-phosphosulfate + Reduced thioredoxin ⇌ AMP + 2 H+ + Sulfite + Oxidized thioredoxin  (cytosol)
   Genes: Gmet_2858

2. arsenate reductase (thioredoxin), EC 1.20.4, 1.20.4.1, 1.20.4.4
   arsenate + Reduced thioredoxin → arsenite + H2O + Oxidized thioredoxin  (cytosol)
   Genes: Gmet_0521

3. carbon monoxide dehydrogenase / acetyl-CoA synthase 2, EC 1.2.99.2
   Carbon monoxide + ferredoxin (oxidized form 4:2) + H2O → CO2 + ferredoxin (reduced form 4:2) + 2 H+  (cytosol)
   Genes: Gmet_1902

4. cysteine lyase (nadph)
   L-Cysteine + H+ + NADPH → L-Alanine + Hydrogen sulfide + NADP+  (cytosol)
   Genes: Gmet_1300

5. diploptene adenosyltransferase and reductase
   S-Adenosyl-L-methionine + Diploptene + 2 Flavodoxin reduced + H+ ⇌ adenosylhopane + 2 flavodoxin semi oxidized + L-Methionine  (cytosol)
   Genes: Gmet_2823

6. Methionyl-tRNA formyltransferase, EC 2.1.2.9
   10-Formyltetrahydrofolate + L-Methionyl-tRNA (Met) → N-Formylmethionyl-tRNA + H+ + 5,6,7,8-Tetrahydrofolate  (cytosol)
   Genes: Gmet_3339

7. HCO3 equilibration reaction, EC 4.2.1.1
   CO2 + H2O ⇌ H+ + Bicarbonate  (cytosol)
   Genes: Gmet_3517 or Gmet_0774 or Gmet_1242

8. inorganic diphosphatase, EC 3.6.1.1
   H2O + Diphosphate → H+ + 2 Phosphate  (cytosol)
   Genes: Gmet_0503 or Gmet_0880 or Gmet_1419

9. polyphosphate kinase, EC 2.7.4.1
   ATP + Diphosphate ⇌ ADP + Inorganic triphosphate  (cytosol)
   Genes: Gmet_1092 or Gmet_0133

10. inorganic triphosphatase, EC 3.6.1.1
   H2O + Inorganic triphosphate → H+ + Phosphate + Diphosphate  (cytosol)
   Genes: Gmet_0880 or Gmet_0503 or Gmet_1419

11. polyphosphate kinase, EC 2.7.4.1
   ATP + Phosphate ⇌ ADP + Diphosphate  (cytosol)
   Genes: Gmet_0133 or Gmet_1092

12. selenocysteine lyase (nadph), EC 4.4.1.16
   NADPH + Selenocysteine → L-Alanine + NADP+ + Selenide  (cytosol)
   Genes: Gmet_2006 or Gmet_1300

13. Selenophosphate synthase, EC 2.7.9.3
   ATP + H2O + Selenide → AMP + Phosphate + Selenophosphate  (cytosol)
   Genes: Gmet_2907

14. superoxide dismutase, EC 1.15.1.1
   2 H+ + 2 Superoxide anion → Hydrogen peroxide + O2  (cytosol)
   Genes: Gmet_2410

Genes: Gmet_2858, Gmet_0521, Gmet_1902, Gmet_1300, Gmet_2823, Gmet_3339, Gmet_3517, Gmet_0774, Gmet_1242, Gmet_0503, Gmet_0880, Gmet_1419, Gmet_1092, Gmet_0133, Gmet_2006, Gmet_2907, Gmet_2410

Subsystem: Other